NHERF2: pathway-derived functional interactions
Reactome functional interaction network. Organism: Homo sapiens.

- NHERF2 acts on [activation] PLCB3.
- NHERF2 is functionally linked, without direction, to [same complex, shared input] LPAR2, PDGFB, PDGFRB, PTEN.